A glycan

Properties:
- Mass: 568.5 (PP-Dol)
- Composition: (GlcNAc)2 (Man)1 (PP-Dol)1

The glycan described above: (GlcNAc)2 (Man)1 (PP-Dol)1
KEGG glycan G10594

Comment:
- Same as: C04615
